MNXR184058: reaction in the MetaNetX namespace

Reaction: N(6)-(1-hydroxy-2-oxopropyl)-L-lysine residue (MNXM163436) + H(+) (MNXM1) = methylglyoxal (MNXM310) + Protein-L-lysine (MNXM680858)
Mass and charge balanced.

The same reaction in each source database:
- ModelSEED rxn41444: 2-Oxopropanal + Protein-L-lysine = Protein-Lysine-Aminocarbinol
